Sphingolipid biosynthesis: steps and enzymes across species

Class: Membrane lipid metabolism. Curated in 7 organisms.

Members:
- Sphingolipid delta(4)-desaturase/C4-monooxygenase DES2 (EC 1.14.18.5, 1.14.19.17), 4 proteins: a dihydroceramide + 2 Fe(II)-[cytochrome b5] + O2 + 2 H(+) = a phytoceramide + 2 Fe(III)-[cytochrome b5] + H2O; an N-acylsphinganine + 2 Fe(II)-[cytochrome b5] + O2 + 2 H(+) = an N-acylsphing-4-enine + 2 Fe(III)-[cytochrome b5] + 2 H2O; N-octanoylsphinganine + 2 Fe(II)-[cytochrome b5] + O2 + 2 H(+) = N-octanoyl-4-hydroxysphinganine + 2 Fe(III)-[cytochrome b5] + H2O; an N-acylsphinganine + 2 Fe(II)-[cytochrome b5] + O2 + 2 H(+) = an N-acyl-(4R)-4-hydroxysphinganine + 2 Fe(III)-[cytochrome b5] + H2O
- Sphinganine C4-monooxygenase 1 (EC 1.14.18.5), 1 protein: a dihydroceramide + 2 Fe(II)-[cytochrome b5] + O2 + 2 H(+) = a phytoceramide + 2 Fe(III)-[cytochrome b5] + H2O
- Sphinganine C4-monooxygenase 2 (EC 1.14.18.5), 1 protein: a dihydroceramide + 2 Fe(II)-[cytochrome b5] + O2 + 2 H(+) = a phytoceramide + 2 Fe(III)-[cytochrome b5] + H2O
- Sphingolipid C4-hydroxylase sur2 (EC 1.-.-.-), 1 protein
- Sphingolipid C4-hydroxylase SUR2 (EC 1.-.-.-), 1 protein: sphinganine + 2 Fe(II)-[cytochrome b5] + O2 + 2 H(+) = (4R)-hydroxysphinganine + 2 Fe(III)-[cytochrome b5] + H2O; an N-acylsphinganine + 2 Fe(II)-[cytochrome b5] + O2 + 2 H(+) = an N-acyl-(4R)-4-hydroxysphinganine + 2 Fe(III)-[cytochrome b5] + H2O; an N-acyleicosasphinganine + 2 Fe(II)-[cytochrome b5] + O2 + 2 H(+) = N-acyl-4-hydroxyeicosasphinganine + 2 Fe(III)-[cytochrome b5] + H2O
